EC 1.5.7.2: coenzyme F420 oxidoreductase (ferredoxin)

Class: Oxidoreductases (EC 1.-.-.-) > Acting on the CH-NH group of donors (EC 1.5.-.-) > With an iron-sulfur protein as acceptor (EC 1.5.7.-)
Reaction catalysed:
- reduced coenzyme F420-(gamma-L-Glu)(n) + 2 oxidized [2Fe-2S]-[ferredoxin] = oxidized coenzyme F420-(gamma-L-Glu)(n) + 2 reduced [2Fe-2S]-[ferredoxin] + 3 H(+)
Rhea reactions: reduced coenzyme F420-(gamma-L-Glu)(n) + 2 oxidized [2Fe-2S]-[ferredoxin] = oxidized coenzyme F420-(gamma-L-Glu)(n) + 2 reduced [2Fe-2S]-[ferredoxin] + 3 H(+) (RHEA:42324)
Cofactors recorded on its proteins: [4Fe-4S] cluster (1), FAD (1)

Swiss-Prot proteins (1 in 1 organisms):
- Methanosarcina mazei (strain ATCC BAA-159 / DSM 3647 / Goe1 / Go1 / JCM 11833 / OCM 88) (Methanosarcina frisia): fpoF (Q8PZ67)
